Pathway figure: KIAA1524/CIP2A promotes cancer growth by coordinating the activities of MTORC1 and MYC
Paper: KIAA1524/CIP2A promotes cancer growth by coordinating the activities of MTORC1 and MYC. Pietri Puustinen, et al. Autophagy. 2014 Jul 1;10(7):1352-1354. PMC4203564
Automatic matches of the figure's words to Homo sapiens gene names (unchecked): EIF4EBP1, RPS6KB1, MYC, CIP2A, E2F1, DAPK1

Caption: Figure 1. Proposed model for the regulation of tumor growth by KIAA1524/CIP2A and autophagy. KIAA1524/CIP2A inhibits PP2A-mediated dephosphorylation of MTORC1 substrates RPS6KB1 and EIF4EBP1 thereby enhancing the MTORC1 signaling pathway. Together with previously reported effects of KIAA1524/CIP2A on stabilization of MYC, activation of E2F1 and AKT as well as inhibition of DAPK1, KIAA1524/CIP2A enhances tumor cell growth by stimulating protein synthesis, cell metabolism and proliferation as well as by inhibiting apoptosis. Conversely, MTORC1 inhibition leads to autophagic degradation of KIAA1524/CIP2A and reversal of its tumor-promoting activities.
